# LPP2, lipid phosphate phosphatase 2 (Arabidopsis thaliana)

Lipid-related gene in the LIPID MAPS Proteome Database (LMP010544). Gene ID 838072. UniProt Q9XI60.

Synonyms: ATLPP2; ATPAP2; F9L1.2; F9L1_2; lipid phosphate phosphatase 2; LIPID PHOSPHATE PHOSPHATASE 2; LPP2; PHOSPHATIDIC ACID PHOSPHATASE 2
Alternate names: lipid phosphate phosphatase 2
EC Number: 3.1.3.-
Summary: Encodes phosphatidic acid phosphatase. Involved in ABA signaling. Functions as a negative regulator upstream of ABI4. Expressed during germination and seed development. Expressed overall in young seedlings, in roots, hypocotyls, and vascular cells of cotyledons and leaves of 10 day-old seedlings, in flower filaments and stem elongation zones. Not expressed in anthers, pollen nor petals.
Disruption Phenotype: No visible phenotype under normal growth conditions, but mutant plants show hypersensitivity to ABA and significant PA accumulation during seed germination. {ECO:0000269 PubMed:15960620}.
Enzyme Regulation: PA phosphatase activity not inhibited by N- ethylmaleimide. {ECO:0000269 PubMed:11278556}.
Function: May play a general "housekeeping role" in lipid metabolism. Exhibits both diacylglycerol pyrophosphate (DGPP) phosphatase and phosphatidate (PA) phosphatase activities with no preference for either substrate. May play a role downstream of the ABA signaling pathway during seed germination and in stomatal movement in leaves. {ECO:0000269 PubMed:11278556, ECO:0000269 PubMed:15960620, ECO:0000269 PubMed:21277215}.
Induction: Constitutively expressed. Not induced by stress, mastoparan or hypersensitive response elicitor harpin. Down- regulated by ABA. {ECO:0000269 PubMed:11278556, ECO:0000269 PubMed:21277215}.
Similarity: Belongs to the PA-phosphatase related phosphoesterase family. {ECO:0000305}.
Subcellular Location: Membrane {ECO:0000305}; Multi-pass membrane protein {ECO:0000305}.
Tissue Specificity: Expressed in roots, stems, leaves, buds, flowers and siliques. {ECO:0000269 PubMed:11278556, ECO:0000269 PubMed:15960620}.
BioCyc pathways: phosphatidate metabolism, as a signaling molecule
Reactome pathways: Fcgamma receptor (FCGR) dependent phagocytosis; Role of phospholipids in phagocytosis
GO function: acid phosphatase activity (ISS); phosphatidate phosphatase activity (IDA)
GO process: abscisic acid-activated signaling pathway (IGI); dephosphorylation (IDA); response to stress (IEA)
GO component: integral component of plasma membrane (ISS); plasma membrane (IDA)
Domains: Lipid phosphate phosphatase, plant; Phosphatidic acid phosphatase type 2/haloperoxidase